(4-O-methyl)-D-glucuronate---lignin esterase
EC 3.1.1.117
Class: Hydrolases > Acting on ester bonds > Carboxylic-ester hydrolases
Systematic name: (4-O-methyl)-D-glucuronate---lignin ester hydrolase
Also called: glucuronoyl esterase (ambiguous); 4-O-methyl-glucuronoyl methylesterase; glucuronoyl-lignin ester hydrolase

## Reaction
- a 4-O-methyl-D-glucopyranuronate ester + H2O = 4-O-methyl-D-glucuronic acid + an alcohol

## Reactions in KEGG
- 4-O-Methyl-D-glucopyranuronate ester + H2O <=> 4-O-Methyl-D-glucuronic acid + Alcohol (R12748)

## Substrates
- 4-O-methyl-D-glucopyranuronate ester; H2O

## Products
- 4-O-methyl-D-glucuronic acid; alcohol

## Comment
- The enzyme occurs in microorganisms and catalyses the cleavage of the ester bonds between glucuronoyl or 4-O-methyl-glucuronoyl groups attached to xylan and aliphatic or aromatic alcohols in lignin polymers.

## Orthologs
- (4-O-methyl)-D-glucuronate---lignin esterase (GE, K25010)

## History
- EC 3.1.1.117 created 2021

## References
- Spanikova S and Biely P. Glucuronoyl esterase--novel carbohydrate esterase produced by Schizophyllum commune. FEBS Lett 580:4597-601 (2006) PMID:16876163
- Charavgi MD et al. The structure of a novel glucuronoyl esterase from Myceliophthora thermophila gives new insights into its role as a potential biocatalyst. Acta Crystallogr D Biol Crystallogr 69:63-73 (2013) PMID:23275164
- Arnling Baath J et al. A glucuronoyl esterase from Acremonium alcalophilum cleaves native lignin-carbohydrate ester bonds. FEBS Lett 590:2611-8 (2016) PMID:27397104
- Huttner S et al. Characterisation of three fungal glucuronoyl esterases on glucuronic acid ester model compounds. Appl Microbiol Biotechnol 101:5301-5311 (2017) PMID:28429057
- Huynh HH and Arioka M. Functional expression and characterization of a glucuronoyl esterase from the fungus Neurospora crassa: identification of novel consensus sequences containing the catalytic triad. J Gen Appl Microbiol 62:217-224 (2016) PMID:27600355
- Arnling Baath J et al. Biochemical and structural features of diverse bacterial glucuronoyl esterases facilitating recalcitrant biomass conversion. Biotechnol Biofuels 11:213 (2018) PMID:30083226
- Mazurkewich S et al. Structural and biochemical studies of the glucuronoyl esterase OtCE15A illuminate its interaction with lignocellulosic components. J Biol Chem 294:19978-19987 (2019) PMID:31740581
- Ernst HA et al. The structural basis of fungal glucuronoyl esterase activity on natural substrates. Nat Commun 11:1026 (2020) PMID:32094331
